Regulon: nagR regulon
Organism: Bacillus subtilis 168
Source: SubtiWiki
transcriptional regulator (GntR family)
Regulator gene: transcriptional regulator (GntR family)
Locus: BSU_35030
References: PMID 21602348

Repressed targets (7):
Operon nagA-nagB-nagR
  - nagA (BSU_35010), N-acetylglucosamine-6-phosphate deacetylase
  - nagB (BSU_35020), glucosamine-6-phosphate deaminase
  - nagR (BSU_35030), transcriptional regulator (GntR family)
- nagP (BSU_07700), N-acetylglucosamine-specific PTS, EIICB
Operon yflG-yflH-yflI
  - yflG (BSU_07690), methionine aminopeptidase
  - yflH (BSU_07680), unknown
  - yflI (BSU_07670), unknown
